EGFR signaling cascade
Rapid Screening of the Epidermal Growth Factor Receptor Phosphosignaling Pathway via Microplate-Based Dot Blot Assays. Amedeo Cappione, et al. Int J Proteomics. 2012;2012:473843. PMC3426241, F1

The EGFR signaling cascade. The binding of EGF to the EGF receptor (EGFR) results in receptor dimerization and conformational changes triggering autophosphorylation. Under proper conditions, phosphorylated EGFR activates any number of three downstream signaling pathways through Ras, PI3K, and JAK, respectively. The work performed in this study focuses on the Ras cascade (highlighted in green). The three inhibitors (blue) are shown acting at their specific sites of signal interruption.
